RAB11FIP5 (RAB11 family interacting protein 5 (class I))
Signalling relations curated in SPIKE. Organism: Homo sapiens.

- Interacts with: TSC1 (Y2H) [PMID 17355907]